The Wnt signaling pathway showing competition between endogenous and ectopic Beta-catenin for interactions with several protein partners, including cadherin, APC, and Lef/ Tcf
Analysis of the Signaling Activities of Localization Mutants of β-Catenin during Axis Specification in Xenopus . Jeffrey R. Miller, et al. J Cell Biol. 1997 Oct 6;139(1):229-243. PMC2139814, F9

Model of the Wnt signaling pathway showing competition between endogenous and ectopic β-catenin for interactions with several protein partners, including cadherin, APC, and Lef/ Tcf. Overexpression of various β-catenin mutants that possess the ability to interact with APC (TM–β-catenin is shown) is predicted to increase the stability of endogenous β-catenin. The accumulation of endogenous β-catenin via activation of the Wnt pathway or expression of ectopic β-catenin both result in the increase of “free” β-catenin capable of interacting with members of the Lef/Tcf family of transcription factors. This β-catenin transcription factor complex translocates into the nucleus, where it regulates the expression of target genes responsible for establishing dorsal cell fate. Furthermore, phosphorylation of β-catenin by XGSK-3 may not only regulate β-catenin stability but may also result in competition between phosphorylated and nonphosphorylated β-catenin isoforms for binding to the cytoplasmic domain of cadherin.
